Enzyme: Transferred to 1.13.11.67
EC 1.13.12.12
Class: Oxidoreductases > Acting on single donors with incorporation of molecular oxygen (oxygenases) > With incorporation of one atom of oxygen (internal monooxygenases or internal mixed-function oxidases)

## Comment
- Transferred entry: apo-beta-carotenoid-14',13'-dioxygenase. The enzyme was misclassified and has been transferred to EC 1.13.11.67, 8-apo-beta-carotenoid 14',13'-cleaving dioxygenase

## History
- EC 1.13.12.12 created 2000, modified 2001, deleted 2012
